Ligand: H2-Ab1
Organism: Mus musculus
Protein name: H-2 class II histocompatibility antigen, A beta chain

Receptors in cell-cell communication lists:
- Cd4 (T-cell surface glycoprotein CD4): listed by CellChatDB v2, LIANA mouse consensus; MHC-II signalling; cell-cell contact; KEGG: mmu04514
- Lag3 (Lymphocyte activation gene 3 protein): listed by LIANA mouse consensus